MNXR105485: Glycoside-Pentoside-Hexuronide (GPH):Cation Symporter

Reaction: Sulfochenodeoxycholate (MNXM163000) [side 1] + 2 Na(+) (MNXM27) [side 1] = Sulfochenodeoxycholate (MNXM163000) [side 2] + 2 Na(+) (MNXM27) [side 2]
Mass and charge balanced. Transport between compartments.
Compounds:
- Sulfochenodeoxycholate (MNXM163000; biggM:HC02220), C24H40O7S, charge 0, SMILES C[C@H](CCC(=O)O)[C@H]1CC[C@H]2[C@@H]3C(O)C[C@@H]4C[C@H](OS(=O)(=O)O)CC[C@]4(C)[C@H]3CC[C@]12C
- Na(+) (MNXM27; chebi:29101), Na, charge 1, SMILES [Na+]
EC numbers: 2.A.28.1.1

The same reaction in each source database:
- BiGG r1503 (Glycoside-Pentoside-Hexuronide (GPH):Cation Symporter): 2 Sodium [cytosol] + Sulfochenodeoxycholate [cytosol] = 2 Sodium [extracellular] + Sulfochenodeoxycholate [extracellular]
